Possible Homo sapiens genes, matched automatically to the figure's text: CHUK, IKBKG, IKBKB, NFKBIA, NFKB1, NFKB2, REL, RELA, RELB, TNF, IL1B, IL1R1

Caption: High level representation of the NF-κB signaling pathway and SC-514 mechanism of action. Stimuli IL-1β and TNF-α bind IL-1R and TNF-R, respectively, triggering downstream phosphorylation. NF-κB is sequestered in the cytoplasm by IkBα until activation of the IKK complex, which consists of three isoforms, IKKα, IKKγ, and IKKβ (a). IKKβ phosphorylates IkBα, allowing NF-κB to translocate to the nucleus for gene transcription (b) until eventually translocating back to the cytoplasm (c). SC-514 is a selective inhibitor of IKKβ action.
Paper: The Effects of IKK-beta Inhibition on Early NF-kappa-B Activation and Transcription of Downstream Genes. Meghan J. Bloom, et al. Cell Signal. ;55:17-25. PMC6348059, F1
Pathway figure: High level representation of the NFKB signaling pathway and SC-514 mechanism of action
